Proposed oncogenic mechanisms for Plk1
The Mitotic Cancer Target Polo-Like Kinase 1: Oncogene or Tumor Suppressor?. Guillermo de Cárcer. Genes (Basel). 2019 Mar;10(3):208. PMC6470689, F1

Proposed oncogenic mechanisms for Plk1. (a) The Plk1-p53 negative feedback loop. Plk1 leads to p53 destabilization, directly by phosphorylation of p53 or MDM2, or indirectly mediated by Topors and/or GTSE1. Transcriptionally, p53 is able to repress Plk1 expression directly binding to its promoter region. (b) The Plk1-MYC positive feedback loop. Plk1 can stabilize and increase the levels of the oncogenic transcription factor MYC, directly inhibiting the SCFFbw7 ubiquitin ligase complex, or by activation of the AKT-GSK3β kinase circuit. These mechanisms have been described for neuroblastoma (NB), small cell lung carcinoma (SCLC) and double hit lymphoma (DHL). (c) Plk1 overexpression leads to degradation of the tumor suppressor REST in triple negative breast cancer (TNBC). (d) Plk1 activation by the hepatitis B virus HBx factor leads to degradation of the transcription repression factors SUZ12 and ZNF198, both associated with the lncRNA HOTAIR in hepatocellular carcinoma. (e) Plk1 can activate the oncogenic PI3K pathway by inhibiting the PTEN tumor suppressor phosphatase. This leads to an increased cell proliferation rate and an elevated Warburg effect.

Automatic matches of the figure's words to Homo sapiens gene names (unchecked): PLK1, TOPORS, GTSE1, TEX14, PTEN, MDM2, REST, SUZ12, HOTAIR, MYC, NDUFA13
